GET3 (Homo sapiens): relations recorded in Comparative Toxicogenomics Database
Gene-to-gene relations here were derived automatically, often by joining two papers through a shared chemical. They need not mean that one gene acts on the other.

GET3 has its expression controlled by PPARA [PMID 19710929].
GET3 is affected by Arsenic Trioxide [PMID 27736728]; CGP 52608 [PMID 28238834]; acrolein [PMID 32699268]; aflatoxin B1 [PMID 27153756]; all-trans-retinoic acid [PMID 16054129]; alpha-pinene [PMID 32699268]; aristolochic acid A [PMID 33212167]; benzo[a]pyrene [PMID 27901495]; bisphenol A [PMID 37567409]; doxorubicin [PMID 29803840]; hydroquinone O-beta-D-glucopyranoside [PMID 17103032]; ivermectin [PMID 32959892]; lead(0) [PMID 19921347]; ozone [PMID 32699268]; perfluorooctane-1-sulfonic acid [PMID 27153767]; perfluorooctanoic acid [PMID 22609092]; pirinixic acid [PMID 19710929]; sodium arsenite [PMID 9712828]; valproic acid [PMID 23179753]; volatile organic compound [PMID 32699268].
GET3 is in a complex with RORA.